Organism: Homo sapiens
Source: UniProt tissue, tissue

Members (4):
BRMS1, INSL4, KISS1, KISS1R

Category: Molar pregnancies